Isoflavone 7-O-beta-D-glucoside
KEGG compound C04074

Properties:
Formula: C21H20O8
Exact mass: 400.1158
Mol weight: 400.38

Reactions:
UDP-glucose + Isoflavone <=> UDP + Isoflavone 7-O-beta-D-glucoside (R07332, EC 2.4.1.170)

Classification:
Glycosides > O-glycosides > Flavonoid glycosides > Isoflavones

Comment:
Generic compound in reaction hierarchy

Cross-references:
PubChem: 6769
ChEBI: 18174
J-GLOBAL: J2.746.247B
